D-lactate dehydrogenase_ (ldhA, PA0927); also called D-LDH, Fermentative lactate dehydrogenase

Organism: Pseudomonas aeruginosa PAO1
General function: Involved in oxidoreductase activity, acting on the CH-OH group of donors, NAD or NADP as acceptor
Specific function: Fermentative lactate dehydrogenase

Pathways
Microbial metabolism in diverse environments (pae01120); Pyruvate metabolism (pae00620)

Metabolites
D-Lactic acid; Hydrogen ion; NAD; NADH; Pyruvic acid

Gene Ontology
Function: binding; catalytic activity; cofactor binding; NAD or NADH binding; nucleotide binding; oxidoreductase activity; oxidoreductase activity, acting on CH-OH group of donors; oxidoreductase activity, acting on the CH-OH group of donors, NAD or NADP as acceptor
Process: metabolic process